Organism: Homo sapiens
Category: Physiological

Proteins:
5'-nucleotidase (NT5E, P21589); Atrial natriuretic peptide receptor 1 (NPR1, P16066)

Compounds and other labels in the diagram:
1-Methylhistidine; 	 3,5,7,9,11,13,15-Heptaoxo-hexadecanoyl-[acp];  4-methyl-5-(2-phosphonooxyethyl)thiazole; 6-Methylcoumarin;  a [histone]-L-lysine; ATP-dependent DNA helicase; DNA-directed RNA polymerase omega protein;  fused chorismate mutase T/prephenate dehydrogenase; global sRNA chaperone; HF-I, host factor for RNA phage Q β replication; Uric acid

Pathway: chebulagic acid Metabolism 1602639807 (PW124219)